Spiradine A
KEGG compound C08708
Also called: 6-Hydroxyhetisan-11-one

[Properties]
Formula: C20H25NO2
Exact mass: 311.1885
Mol weight: 311.42

[Classification]
Phytochemical compounds > Alkaloids > Alkaloids derived by amination reactions > Terpenoid alkaloids

[Cross-references]
CAS: 19741-46-9
PubChem: 10901
ChEBI: 9234
KNApSAcK: C00001664
J-GLOBAL: J15.526H
